Olfr550 (MGI:MGI:3030384)
Organism: Mus musculus
Type: Gene Ontology causal activity model

Annotated activities:
- Or51r1 acts causally upstream of or within G protein-coupled receptor signaling pathway [PMID 14611657]
- Or51r1 acts causally upstream of or within sensory perception of smell [PMID 14611657]
- Or51r1 has olfactory receptor activity [PMID 14611657]
Other statements:
- Or51r1 (located in membrane) [PMID 14611657]